Pathway figure: Lamprey Immune Protein Mediates Apoptosis of Lung Cancer Cells Via the Endoplasmic Reticulum Stress Signaling Pathway
Paper: Lamprey Immune Protein Mediates Apoptosis of Lung Cancer Cells Via the Endoplasmic Reticulum Stress Signaling Pathway. Xiaoping Song, et al. Front Oncol. 2021;11:663600. PMC8292836, F10

Caption: Putative model for LIP-mediated lung cancer cell apoptosis via the ER stress signaling pathway.
